Target: POLR2I
Organism: Homo sapiens
Identifier: P36954
Protein name: DNA-directed RNA polymerase II subunit RPB9

Regulation collected from pathway and interaction resources:
1. ATM (Serine-protein kinase ATM) acts on POLR2I [SPIKE; PMID 17525332]
2. MYC (Myc proto-oncogene protein) activates POLR2I [SPIKE; PMID 17093053]
3. Signalling regulators without a cited paper, each activates POLR2I: CCNT1, CCNT2, CDK9, ERCC2, ERCC3, GTF2H1, GTF2H3, GTF2H4 [Wang]
4. Binding partners, no direction known: GTF2F1 [HINT, Wang; PMID 27193682, 31110295, 33707221]; MED19 [HINT, SPIKE; PMID 15175163, 21729782, 17145710]; MED26 [HINT, SPIKE; PMID 15175163, 21729782, 17145710]; POLR2A [HINT, Wang; PMID 19240132, 27193682, 30190596, 31110295, 33707221, 33767390, 35271311]; POLR2B [HINT, Wang; PMID 27193682, 30190596, 31110295, 33707221, 33767390, 35271311]; POLR2D [HINT, Wang; PMID 33961781, 35271311]; POLR2F [HINT, Wang; PMID 26496610, 33961781, 35271311]; POLR2G [HINT, Wang; PMID 26496610, 33961781, 35271311]; POLR2H [HPRD, Wang; PMID 10567706]; POLR2J [HINT, Wang; PMID 33961781, 35271311]

Intercellular roles and location: intracellular